Organism: Pseudomonas syringae pv. tomato (strain ATCC BAA-871 / DC3000)

Sub-pathway: S-adenosylmethioninamine from S-adenosyl-L-methionine
Step 1 of 1: S-adenosylmethionine decarboxylase proenzyme, gene speD (PSPTO_0598), UniProt Q889Z9, EC 4.1.1.50
  S-adenosyl-L-methionine + H(+) = S-adenosyl 3-(methylsulfanyl)propylamine + CO2 [RHEA:15981]
  Cofactors: pyruvate
  Evidence for the pathway: by sequence model

Pathway: S-adenosylmethioninamine biosynthesis (amine and polyamine biosynthesis) in Pseudomonas syringae pv. tomato (strain ATCC BAA-871 / DC3000).
